Pathway figure: LncRNAs involved in regulating the RIG-I signaling pathway
Paper: The lncRNAs involved in regulating the RIG-I signaling pathway. Jing Liu, et al. Front Cell Infect Microbiol. 2022;12:1041682. PMC9682092, F4
Text mining of the figure suggests these Homo sapiens genes: FTX, AFAP1-AS1, IRF7, MAVS
Text mining of the figure suggests these Mus musculus genes: Ftx, Irf7, Mavs

Caption: LncRNA regulates RIG-I signaling pathway in tumor cells. LncRNAs competitively bind to miRNA and indirectly inhibit miRNA-targeted mRNA expression, thereby inhibiting the activation of the RIG-I downstream signaling pathway. RIG-I acts as a direct target of miR-545. LncRNA FTX competitively binds to miR-545, thereby inhibiting mRNA expression in HCC cells. LncRNA AFAP1-AS1 affects mRNA, activating the positive-feedback regulation loop of IFN signaling and promoting migration and invation of NSCLC.
